ginsenoside Rc
Cavia porcellus, Comparative Toxicogenomics Database, MeSH C044462

Effects on cell and tissue processes:
- ginsenoside Rc results in increased positive regulation of delayed rectifier potassium channel activity, in Heart Ventricles, Myocytes, Cardiac (PMID 16985185)
